Class: enzyme

Ligands:
AZD1208 (inhibitor, inhibition; pKi 9.6; human; PMID 24900629)
CX-6258 (inhibitor, inhibition; pIC50 7.8; human; PMID 24900437)
GDC-0339 (inhibitor, inhibition; pKi 10.7; human; PMID 30715878)
LGB321 (inhibitor, inhibition, non-selective; pKi 12.1; human; PMID 24474669)
PIM447 (inhibitor, inhibition; pKi 11.1; human; PMID 26505898)
SGI-1776 (inhibitor, inhibition; pIC50 7.2; human; PMID 22924342)
compound 14k [PMID: 21982499] (inhibitor, inhibition; pIC50 7.1; human; PMID 21982499)
compound 1a [PMID: 24900749] (inhibitor, inhibition; pIC50 6.8; human; PMID 24900749)
compound 20 [PMID: 22136433] (inhibitor, inhibition; pIC50 7.1; human; PMID 22136433)
dapolsertib (inhibitor, inhibition; human)
nuvisertib (inhibitor, inhibition; pKi 7.4; human; PMID 24953177)
uzansertib (inhibitor, inhibition; pIC50 9.9; human; PMID 29927999)

Target: Pim-3 proto-oncogene, serine/threonine kinase
Family: PIM family
Genes: human PIM3; mouse Pim3; rat Pim3